MNXR153664: Glycolipid 16-alpha-D-mannosyltransferase

Reaction: GDP (MNXM1103285) + Phosphatidylinositol mannoside tetra-mannose (tuberculosis) (MNXM7656) = GDP-alpha-D-mannose (MNXM1104188) + Phosphatidylinositol mannoside tri-mannose (tuberculosis) (MNXM7657)
Not balanced or not checked.
Compounds:
- GDP (MNXM1103285; chebi:58189), C10H12N5O11P2, charge -3, SMILES NC1=NC2=C(N=CN2[C@@H]2O[C@H](COP(=O)([O-])OP(=O)([O-])[O-])[C@@H](O)[C@H]2O)C(=O)N1
- Phosphatidylinositol mannoside tetra-mannose (tuberculosis) (MNXM7656; biggM:PIM4)
- GDP-alpha-D-mannose (MNXM1104188; chebi:57527), C16H23N5O16P2, charge -2, SMILES NC1=NC2=C(N=CN2[C@@H]2O[C@H](COP(=O)([O-])OP(=O)([O-])O[C@H]3O[C@H](CO)[C@@H](O)[C@H](O)[C@@H]3O)[C@@H](O)[C@H]2O)C(=O)N1
- Phosphatidylinositol mannoside tri-mannose (tuberculosis) (MNXM7657; biggM:PIM3)

The same reaction in each source database:
- BiGG G16MTM8: GDP C10H12N5O11P2 + H+ + Phosphatidylinositol mannoside tetra-mannose (tuberculosis) = GDP-D-mannose + Phosphatidylinositol mannoside tri-mannose (tuberculosis)
- ModelSEED rxn10745 (Glycolipid 16-alpha-D-mannosyltransferase; G16MTM8): GDP-mannose + phosphatidylinositol mannoside tri-mannose (tuberculosis) = GDP + phosphatidylinositol mannoside tetra-mannose (tuberculosis)
